Organism: Rattus norvegicus
Source: CORUM 5.0

Subunits:
Adora2a
Oxtr

Complex: Adora2a-Oxtr complex